Kinetic measurements of one enzymatic reaction
Clostridium perfringens: arylsulfatase (EC 3.1.6.1), CPF_0221 (Q0TUK6). Source: A new type of bacterial sulfatase reveals a novel maturation pathway in prokaryotes (PMID 16766528).
  forward direction; recombinant; pH 7.15, 30 °C; concentration(4-Nitrophenyl sulfate) 0.001 to 0.05 M, Km(4-Nitrophenyl sulfate) 0.038 M
  forward direction; activated by Ca2+; recombinant; pH 7.15, 30 °C; concentration(4-Nitrophenyl sulfate) 0.001 to 0.05 M, Km(4-Nitrophenyl sulfate) 0.03 M, Vmax 4.583e-08 mol/s, concentration(Ca2+) 0.01 M

Reaction: H2O + 4-Nitrophenyl sulfate <-> Sulfate + p-Nitrophenol (SABIO-RK)
MetaNetX Reaction: MNXR172666